Regulon: Rex regulon
Species: Chloroflexus sp. Y-400-fl
Database: RegPrecise 3
Biological process: Energy metabolism
Effector: NADH
Regulator family: Rex
Regulator locus tag: Chy400_3940
Regulog: Rex - Chloroflexia
Regulator type: Transcription factor
Regulation mode: repressor
Size: 29 genes in 10 operons
Method: comparative genomics reconstruction; positions are relative to the first gene's start codon

Regulated operons:
Operon nuoA-nuoB-nuoC-nuoD-nuoI-nuoH-nuoJ-nuoK-nuoL-nuoM1-nuoM2-nuoN
  Site: TTGTGATATACTTCTCAT at -54 (score 5.2)
  nuoA (Chy400_2142): NADH ubiquinone oxidoreductase chain A (EC 1.6.5.3)
  nuoB (Chy400_2141): NADH-ubiquinone oxidoreductase chain B (EC 1.6.5.3)
  nuoC (Chy400_2140): NADH-ubiquinone oxidoreductase chain C (EC 1.6.5.3)
  nuoD (Chy400_2139): NADH-ubiquinone oxidoreductase chain D (EC 1.6.5.3)
  nuoI (Chy400_2138): NADH-ubiquinone oxidoreductase chain I (EC 1.6.5.3)
  nuoH (Chy400_2137): NADH-ubiquinone oxidoreductase chain H (EC 1.6.5.3)
  nuoJ (Chy400_2136): NADH-ubiquinone oxidoreductase chain J (EC 1.6.5.3)
  nuoK (Chy400_2135): NADH-ubiquinone oxidoreductase chain K (EC 1.6.5.3)
  nuoL (Chy400_2134): NADH-ubiquinone oxidoreductase chain L (EC 1.6.5.3)
  nuoM1 (Chy400_2133): NADH-ubiquinone oxidoreductase chain M (EC 1.6.5.3)
  nuoM2 (Chy400_2132): NADH-ubiquinone oxidoreductase chain M (EC 1.6.5.3)
  nuoN (Chy400_2131): NADH-ubiquinone oxidoreductase chain N (EC 1.6.5.3)
Operon fpr
  Site: CTGTGCTGTAAATCACAA at -61 (score 4.5)
  fpr (Chy400_1671): Ferredoxin--NADP(+) reductase (EC 1.18.1.2)
Operon nuoM3
  Site: ACGTGATATTTATCACAA at -250 (score 5.2)
  nuoM3 (Chy400_3880): NADH-ubiquinone oxidoreductase chain M (EC 1.6.5.3)
Operon ndh
  Site: TTGTGAATGATTTCACTA at -33 (score 5.3)
  ndh (Chy400_3620): NADH dehydrogenase (EC 1.6.99.3)
Operon acs
  Site: TTGTTATCTATATCACAA at -54 (score 5.4)
  acs (Chy400_0662): Acetyl-coenzyme A synthetase (EC 6.2.1.1)
Operon Cagg_1949
  Site: ATGTGGTATATTTCACAC at -63 (score 4.8)
  Cagg_1949 (Chy400_1583): GCN5-related N-acetyltransferase
Operon atpB-atpE-atpF-atpH-atpA-atpG-atpD-atpC
  Site: TTGTGAAAGATCGAACAA at -109 (score 4)
  atpB (Chy400_3293): ATP synthase A chain (EC 3.6.3.14)
  atpE (Chy400_3292): ATP synthase C chain (EC 3.6.3.14)
  atpF (Chy400_3291): ATP synthase B chain (EC 3.6.3.14)
  atpH (Chy400_3290): ATP synthase delta chain (EC 3.6.3.14)
  atpA (Chy400_3289): ATP synthase alpha chain (EC 3.6.3.14)
  atpG (Chy400_3288): ATP synthase gamma chain (EC 3.6.3.14)
  atpD (Chy400_3287): ATP synthase beta chain (EC 3.6.3.14)
  atpC (Chy400_3286): ATP synthase epsilon chain (EC 3.6.3.14)
Operon hepT
  Site: TTGTGGTGAATATCACAA at -123 (score 5.7)
  hepT (Chy400_4040): Heptaprenyl diphosphate synthase component II (EC 2.5.1.30)
Operon rex
  Site: TTGTGCTACACTTCACAT at -55 (score 4.7)
  rex (Chy400_3940): Redox-sensitive transcriptional regulator Rex
Operon Chy400_0034-ctaB
  Site: TCGTGAAAGAATCCACGA at -34 (score 4.1)
  Chy400_0034: hypothetical protein
  ctaB (Chy400_0033): Heme O synthase, protoheme IX farnesyltransferase (EC 2.5.1.-)
